Malonyl-CoA biosynthesis in Saccharomyces cerevisiae (strain Lalvin EC1118 / Prise de mousse) (Baker's yeast)

Class: Lipid metabolism

Sub-pathway: malonyl-CoA from acetyl-CoA
Step 1 of 1: Acetyl-CoA carboxylase, mitochondrial, gene HFA1, UniProt C8ZF72, EC 6.4.1.2, 6.3.4.14
  hydrogencarbonate + acetyl-CoA + ATP = malonyl-CoA + ADP + phosphate + H(+) [RHEA:11308]
  N(6)-biotinyl-L-lysyl-[protein] + hydrogencarbonate + ATP = N(6)-carboxybiotinyl-L-lysyl-[protein] + ADP + phosphate + H(+) [RHEA:13501]
  Cofactors: biotin
  Location: Mitochondrion
  Function: Catalyzes the rate-limiting reaction in the mitochondrial fatty acid synthesis (FAS) type II pathway. Responsible for the production of the mitochondrial malonyl-CoA, used for the biosynthesis of the cofactor lipoic acid. This protein carries three functions: biotin carboxyl carrier protein, biotin carboxylase, and carboxyltransferase (By similarity).
